# uncharacterized protein
KEGG ortholog K09929

[Functional classification]
  KEGG Orthology (KO) > Not Included in Pathway or Brite > Poorly characterized > Function unknown

[Genes in model organisms]
  Pseudomonas aeruginosa PAO1: PA3282, PA4105

[Cross-references]
  COG: COG3219
